2-Oxo-glutaric acid + 4-Amino-butanoic acid = L-Glutamic acid + Succinate semialdehyde ( Glutamic acid and Glutamine metabolism )

Organism: Homo sapiens
Source: INOH (Pathway Commons 12) MI0020682

Steps:

Reaction 1: Transference
Inputs: 4-Amino-butanoic acid + 2-Oxo-glutaric acid
Outputs: L-Glutamic acid + Succinate semialdehyde
Reversible.
Compartment: cell
Catalysed by: ABAT
Where:
  4-Amino-butanoic acid = gamma-aminobutyric acid
  Succinate semialdehyde = succinic semialdehyde
Follows, from another pathway: NAD+ + Succinate semialdehyde + H2O = NADH + Succinic acid ( Glutamic acid and Glutamine metabolism )

Members (1): ABAT